RbsR - Pasteurellales
Pasteurellales, RegPrecise 3

Biological process: Ribose utilization
Effector: Ribose
Regulator family: LacI
Regulator type: Transcription factor
Regulation mode: repressor
Genomes: Haemophilus influenzae Rd KW20 (6 genes); Haemophilus somnus 2336 (6 genes); Pasteurella multocida subsp. multocida str. Pm70 (6 genes); Actinobacillus succinogenes 130Z (6 genes); Actinobacillus pleuropneumoniae serovar 7 str. AP76 (5 genes); Haemophilus parasuis SH0165 (5 genes)
Most common sites: TCATCGAAACGTTTCGATAA, TTATCGAAACGTTTCGATAA, TAATCGAAACGTTTCGATGA, TCATCGAAACGTTTCGATGA, TCATCGAAACGTTTCGATGG

Regulated gene orthologs, most conserved first:
- rbsD (D-ribose pyranase (D-ribose mutarotase) (EC 5.5.1.n1)): 6 of 6 genomes (HI0501, HSM_0089, PM0156, Asuc_0194, APP7_1729, HAPS_1629)
- rbsA (Ribose ABC transport system, ATP-binding protein RbsA (TC 3.A.1.2.1)): 6 of 6 genomes (HI0502, HSM_0090, PM0155, Asuc_0195, APP7_1730, HAPS_1630)
- rbsC (Ribose ABC transport system, permease protein RbsC (TC 3.A.1.2.1)): 6 of 6 genomes (HI0503, HSM_0091, PM0154, Asuc_0196, APP7_1731, HAPS_1631)
- rbsB (Ribose ABC transport system, periplasmic ribose-binding protein RbsB (TC 3.A.1.2.1)): 6 of 6 genomes (HI0504, HSM_0092, PM0153, Asuc_0197, APP7_1732, HAPS_1632)
- rbsK (Ribokinase (EC 2.7.1.15)): 6 of 6 genomes (HI0505, HSM_0093, PM0152, Asuc_0198, APP7_1733, HAPS_1633)
- rbsR (Transcriptional repressor of ribose utilization, LacI family): 4 of 6 genomes (HI0506, HSM_0094, PM0151, Asuc_0199)
